D-alanine degradation in Xylella fastidiosa (strain 9a5c)

Class: Amino-acid degradation

Sub-pathway: NH(3) and pyruvate from D-alanine
Step 1 of 1: D-amino acid dehydrogenase, gene dadA (XF_0851), UniProt Q9PF27, EC 1.4.99.-
  a D-alpha-amino acid + A + H2O = a 2-oxocarboxylate + AH2 + NH4(+) [RHEA:18125]
  Cofactors: FAD
